# Erythrulose 1-phosphate
KEGG compound C03394
Also called: L-Erythrulose 1-phosphate

## Properties
- Formula: C4H9O7P
- Exact mass: 200.0086
- Mol weight: 200.08

## Reactions
- Erythrulose 1-phosphate <=> Glycerone phosphate + Formaldehyde (R01014, EC 4.1.2.2)
- D-Erythrulose 1-phosphate <=> Erythrulose 1-phosphate (R11330, EC 5.1.3.38)
- Erythrulose 1-phosphate <=> D-Erythrulose 4-phosphate (R11332, EC 5.3.1.33)
- ATP + L-Erythrulose <=> ADP + Erythrulose 1-phosphate (R11460, EC 2.7.1.209)
- 3-Oxoisoapionate 4-phosphate <=> Erythrulose 1-phosphate + CO2 (R12610, EC 4.1.1.121)

## Cross-references
- PubChem: 6225
- ChEBI: 14216 17063
- J-GLOBAL: J2.741.629B
